UMP biosynthesis via de novo pathway in Lactiplantibacillus plantarum (strain ATCC BAA-793 / NCIMB 8826 / WCFS1) (Lactobacillus plantarum)

Class: Pyrimidine metabolism

Member: Dihydroorotate dehydrogenase A (fumarate), gene pyrD (lp_2699), UniProt P77887, EC 1.3.98.1
  (S)-dihydroorotate + fumarate = orotate + succinate [RHEA:30059]
  Cofactors: FMN
  Location: Cytoplasm
  Function: Catalyzes the conversion of dihydroorotate to orotate with fumarate as the electron acceptor.

Sub-pathway: (S)-dihydroorotate from bicarbonate
Step 1 of 3: Carbamoyl phosphate synthase pyrimidine-specific small chain, gene pyrAA (lp_2701), UniProt P77885, EC 6.3.5.5
  hydrogencarbonate + L-glutamine + 2 ATP + H2O = carbamoyl phosphate + L-glutamate + 2 ADP + phosphate + 2 H(+) [RHEA:18633]
  L-glutamine + H2O = L-glutamate + NH4(+) [RHEA:15889]
  Regulation: Inhibited by pyrimidine.
  Function: Small subunit of the glutamine-dependent carbamoyl phosphate synthetase (CPSase). CPSase catalyzes the formation of carbamoyl phosphate from the ammonia moiety of glutamine, carbonate, and phosphate donated by ATP, constituting the first step of the biosynthetic pathway leading to pyrimidine nucleotides. The small subunit (glutamine amidotransferase) binds and cleaves glutamine to supply the large subunit with the substrate ammonia.
  Evidence for the pathway: by sequence model
Step 1 of 3: Carbamoyl phosphate synthase pyrimidine-specific large chain, gene pyrAB (lp_2700), UniProt P77886, EC 6.3.4.16, 6.3.5.5
  hydrogencarbonate + L-glutamine + 2 ATP + H2O = carbamoyl phosphate + L-glutamate + 2 ADP + phosphate + 2 H(+) [RHEA:18633]
  hydrogencarbonate + NH4(+) + 2 ATP = carbamoyl phosphate + 2 ADP + phosphate + 2 H(+) [RHEA:18029]
  Cofactors: Mg(2+), Mn(2+)
  Evidence for the pathway: by sequence model
Step 2 of 3: Aspartate carbamoyltransferase catalytic subunit, gene pyrB (lp_2703), UniProt P77883, EC 2.1.3.2
  carbamoyl phosphate + L-aspartate = N-carbamoyl-L-aspartate + phosphate + H(+) [RHEA:20013]
  Function: Catalyzes the condensation of carbamoyl phosphate and aspartate to form carbamoyl aspartate and inorganic phosphate, the committed step in the de novo pyrimidine nucleotide biosynthesis pathway.
  Evidence for the pathway: by sequence model
Step 3 of 3: Dihydroorotase, gene pyrC (lp_2702), UniProt P77884, EC 3.5.2.3
  (S)-dihydroorotate + H2O = N-carbamoyl-L-aspartate + H(+) [RHEA:24296]
  Cofactors: Zn(2+)
  Function: Catalyzes the reversible cyclization of carbamoyl aspartate to dihydroorotate.
  Evidence for the pathway: by sequence model

Sub-pathway: UMP from orotate
Step 1 of 2: Orotate phosphoribosyltransferase, gene pyrE (lp_2697), UniProt P77889, EC 2.4.2.10
  orotidine 5'-phosphate + diphosphate = orotate + 5-phospho-alpha-D-ribose 1-diphosphate [RHEA:10380]
  Cofactors: Mg(2+)
  Function: Catalyzes the transfer of a ribosyl phosphate group from 5-phosphoribose 1-diphosphate to orotate, leading to the formation of orotidine monophosphate (OMP).
  Evidence for the pathway: by sequence model
Step 2 of 2: Orotidine 5'-phosphate decarboxylase, gene pyrF (lp_2698), UniProt P77888, EC 4.1.1.23
  orotidine 5'-phosphate + H(+) = UMP + CO2 [RHEA:11596]
  Evidence for the pathway: by sequence model
